MTA1 (metastasis associated 1)
Homo sapiens, PhosphoSitePlus regulatory sites

Protein type: Motility/polarity/chemotaxis; Nuclear receptor co-regulator; Transcription, coactivator/corepressor
UniProt: Q13330

Modified sites with a known effect (3):
- K509 sumoylation: PINSAAIkAECTARL | domain MTA_R1 | process: transcription, inhibited | PMID 21965678
- K532 monomethylation: VLKQAVRkPLEAVLR | domain MTA_R1 | function: molecular association, regulation | process: chromatin organization, altered; transcription, inhibited | protein binding: MBD3 (induced); CtIP (induced); H3 (induced); FALZ (disrupted); HDAC2 (induced); CHD-4 (induced) | note: induces H3Me2K9 loss from chromatin, induces interaction with H3MeK9, H3MeK4, H3AcK9 | PMID 23352453
- K626 acetylation: RNLLLNGkSYPTKVR | function: molecular association, regulation; intracellular localization | process: transcription, induced | protein binding: POLR2A (induced) | note: MTA1 colocalizes with acetyl-He and interacts with RNA Pol II complex and recruits complex to the BCAS3 enhancer | PMID 16617102
